Complex: SCF(TIR1) ubiquitin ligase complex, variant CUL2-RBX1B-ASK18
Organism: Arabidopsis thaliana
Complex Portal accession: CPX-1595
Also called: CRL1 complex; Cullin-RING Ligase 1 complex; Cullin-RING ubiquitin Ligase 1 complex; Cullin-Really Interesting New Gene E3 Ligase 1; Cullin-RING E3 ubiquitin ligase 1; SCF-TIR1 ubiquitin-ligase complex
Assembly: Heterotetramer

SCF-TIR1 is a member of the SCF (Skp1-Cullin-F-box) E3 ubiquitin ligase family, which catalyse the last step of ubiquitination cascade, promoting transfer of ubiquitin from an E2 enzyme to form a covalent bond with a substrate lysine. It perceives auxin signal and degrades Aux/IAA transcription repressors.

Properties: CUL2 is elongated and functions as a scaffold in the complex. ASK18 binds to the N-terminal region of CUL2 and acts as an adapter recruiting the F-box protein TIR1 which binds to indole-3-acetic acid (IAA) and the substrate, Aux/IAA transcription repressors. RBX1B binds to the C-terminal cullin-homology domain of CUL2 and recruits E2 enzyme. The leucine-rich repeat domain of TIR1 contains an inositol hexakisphosphate co-factor and recognizes auxin and the Aux/IAA polypeptide substrate through a single surface pocket. Anchored to the base of the TIR1 pocket, auxin binds to a partially promiscuous site. Docked on top of auxin, the Aux/IAA substrate peptide occupies the rest of the TIR1 pocket and completely encloses the hormone-binding site. By filling in a hydrophobic cavity at the protein interface, auxin enhances the TIR1-substrate interactions by acting as a molecular glue.

Gene Ontology: response to auxin (GO:0009733); SCF ubiquitin ligase complex (GO:0019005); auxin-activated signaling pathway (GO:0009734)

Components:
- myo-inositol hexakisphosphate (CHEBI:17401), 1 copy
- zinc(2+) (CHEBI:29105), 3 copies
- TIR1 (Protein TRANSPORT INHIBITOR RESPONSE 1, UniProt Q570C0), 1 copy
- RBX1B (RING-box protein 1b, UniProt Q9M2B0), 1 copy
- CUL2 (Cullin-2, UniProt Q9SRZ0), 1 copy
- ASK18 (SKP1-like protein 18, UniProt Q9SY65), 1 copy

Ligands: indole-3-acetic acid (IAA) (CHEBI:16411)
EC: 2.3.2.27
Evidence: biological system reconstruction evidence based on inference from background scientific knowledge used in manual assertion (ECO:0005547)
References: PMID 21554755, PMID 17410169